Dkk4 (MGI:MGI:2385299)
GO-CAM causal activity model. Organism: Mus musculus.

Annotated activities:
- Dkk4 acts causally upstream of or within negative regulation of hair follicle placode formation [direct assay: PMID 18508042]
- Dkk4 acts causally upstream of or within Wnt signaling pathway [direct assay: PMID 18508042]